phosphatidylserine ditetradecanoyl (cpd15553) in ModelSEED biochemistry

formula C34H64NO10P, charge -2, mass 677.0

BiGG ps140

Formed in:
- L-Serine + CDP-1,2-ditetradecanoylglycerol <=> CMP + 2 H+ + phosphatidylserine ditetradecanoyl (rxn09206, EC 2.7.8.8)
Consumed in:
- 2 H+ + phosphatidylserine ditetradecanoyl <=> CO2 + phosphatidylethanolamine ditetradecanoyl (rxn09198, EC 4.1.1.65)